Organism: Lactobacillus reuteri JCM 1112
Source: RegPrecise 3
Regulator type: Transcription factor
Regulation mode: repressor
Size: 3 genes in 1 operons
Method: comparative genomics reconstruction; positions are relative to the first gene's start codon

Regulated operons:
- malT-mapA-pgmB. Site: TTGCGCAAGCGGTTGCGCAA at -124 (score 6). Genes: malT (LAR_0051): Predicted maltose/maltodextrin permease; mapA (LAR_0052): Maltose phosphorylase (EC 2.4.1.8) / Trehalose phosphorylase (EC 2.4.1.64); pgmB (LAR_0053): Beta-phosphoglucomutase (EC 5.4.2.6).

Regulon: MalR regulon
Biological process: Maltose utilization; Maltodextrin utilization
Effector: Maltose
Regulator family: LacI
Regulator locus tag: LAR_0049
Regulog: MalR - Lactobacillaceae
